psorospermin
Homo sapiens, Comparative Toxicogenomics Database, MeSH C025543

Interactions in context:
- psorospermin inhibits the reaction [ABCB1 protein results in decreased susceptibility to Doxorubicin] (PMID 7083125)
